Relations of Homo sapiens APOA2 in Comparative Toxicogenomics Database, through Pathway Commons
Pathway Commons computed the links between genes from records about chemicals. Many just mean that two genes share a chemical or a treatment in the cited papers.

APOA2 has its expression controlled by NOG [PMID 27188386]; PPARA [PMID 19710929]; RXRA [PMID 8668150, 19710929].
APOA2 has its state changed by ABCB1 [PMID 23896426, 25728017]; ABCG2 [PMID 23896426, 37660740]; ALAD [PMID 16341691, 19515364, 20510440, 23896426, 30025905, 30081045]; ALDH1A1 [PMID 8668150, 27793605]; ALDH1A2 [PMID 8668150, 10862743, 12547725, 16166285, 16368932, 16818722 and 4 more]; ALDH1A3 [PMID 8668150, 16207763, 16836633, 17473173, 17526768, 18831967 and 1 more]; ALDH2 [PMID 23896426, 28212632]; ATOX1 [PMID 23896426, 32278528]; ATP7A [PMID 11350187, 14985339, 15467011, 15923132, 21336677, 23345593 and 5 more]; ATP7B [PMID 16549536, 23896426, 24368744, 24522273, 32278528]; BACH1 [PMID 23896426, 36096218]; CA1 [PMID 23720494, 23896426]; CLDN3 [PMID 23053666, 23896426]; CLDN4 [PMID 23053666, 23896426]; CYP26A1 [PMID 8668150, 18059332]; CYP26B1 [PMID 8668150, 29379198]; EGF [PMID 1502195, 23896426]; ESR1 [PMID 23896426, 31689473]; GCLC [PMID 23896426]; GCLM [PMID 23896426, 25728017]; GSTT1 [PMID 23896426, 25728017]; HCAR2 [PMID 8668150, 16386710]; HCAR3 [PMID 8668150, 16386710]; HECTD4 [PMID 23896426, 28212632]; HMOX1 [PMID 8668150, 21660147].
APOA2 has its state changed by HSPA1B [PMID 16513158, 23896426]; IFNA1 [PMID 16005709, 23896426]; IFNA13 [PMID 16005709, 23896426]; IFNG [PMID 19306086, 23896426]; IL1A [PMID 1502195, 9278552, 23896426]; IL1B [PMID 1502195, 23896426]; IL6 [PMID 16513158, 20471814, 21333594, 23896426]; LEP [PMID 10965932, 23896426]; MCOLN1 [PMID 20864526, 23896426]; MIR182 [PMID 22045813, 23896426]; MIR183 [PMID 22045813, 23896426]; MIR96 [PMID 22045813, 23896426]; MT1A [PMID 22995156, 23896426]; MT2A [PMID 20303360, 21328412, 22005883, 23896426]; MTHFR [PMID 23896426, 24583748]; MYL2 [PMID 23896426, 28212632]; NBDY [PMID 23720494, 23896426]; NGB [PMID 19154338, 23896426]; PPARG [PMID 8668150]; PPCDC [PMID 23720494, 23896426]; PSEN1 [PMID 21239495, 23896426]; PTGDS [PMID 8668150, 16386710]; PTGS1 [PMID 8668150, 16386710]; RDH10 [PMID 8668150, 16982809]; SCO1 [PMID 21563821, 23896426].
APOA2 has its state changed by SCO2 [PMID 21563821, 23345593, 23896426]; SDR16C5 [PMID 8668150, 27793605]; SELENBP1 [PMID 23720494, 23896426]; SLC11A2 [PMID 12388109, 19306086, 22562489, 23896426, 25483413, 28904291]; SLC30A1 [PMID 18615482, 23896426]; SLC30A2 [PMID 17065149, 17126599, 17349999, 19494234, 19496757, 23896426]; SLC30A3 [PMID 17349999, 23896426]; SLC30A5 [PMID 17234632, 23896426]; SLC30A8 [PMID 16984975, 23896426]; SLC31A1 [PMID 23896426, 25594011, 32278528]; SLC31A2 [PMID 23896426, 24522273]; SLC39A1 [PMID 11301334, 12888280, 14525987, 15322118, 17126599, 23896426 and 1 more]; SLC39A14 [PMID 23896426, 28904291]; SLC39A4 [PMID 12801924, 14709598, 15322118, 17126599, 17202136, 23896426]; SLC39A6 [PMID 12839489, 17126599, 18272141, 23896426]; SLC39A8 [PMID 18390834, 22345571, 23896426, 26102734, 34822840]; SLC47A1 [PMID 23896426, 27871888]; SLC47A2 [PMID 23896426, 27871888]; SLC4A7 [PMID 17687451, 23896426]; SLC8A1 [PMID 10329968, 23896426]; SMIM1 [PMID 23720494, 23896426]; STIM1 [PMID 23896426, 24953315]; TNF [PMID 7532385, 16513158, 19306086, 22345571, 23896426]; TRPC1 [PMID 23896426, 24953315]; TRPM7 [PMID 23896426, 30770447, 32080757].
APOA2 has its state changed by TRPV5 [PMID 23896426, 23968883]; TRPV6 [PMID 21146870, 23896426, 23968883]; VDR [PMID 19515364, 20692022, 23433214, 23896426].
APOA2 is affected by (-)-ephedrine [PMID 16324916]; 2,6-di-tert-butyl-4-methylphenol [PMID 12576517]; 9-cis-retinoic acid [PMID 8668150]; Clonidine [PMID 2193493]; Copper; Mercury [PMID 22030286]; Resveratrol [PMID 23557933]; Zinc deficiency; aflatoxin B1 [PMID 20106945, 27153756]; all-trans-retinoic acid [PMID 8668150, 31600526]; atenolol [PMID 2193493]; benzo[a]pyrene [PMID 27901495, 32234424]; bexarotene [PMID 8668150]; bezafibrate [PMID 7893284, 8017468]; bisphenol A [PMID 30903817]; cadmium atom [PMID 36602393]; caffeine [PMID 16324916]; copper(II) sulfate [PMID 19549813]; cyclosporin A [PMID 20106945]; cyproterone acetate [PMID 16323982]; dorsomorphin [PMID 27188386]; lead(0); mercury dibromide [PMID 26272509, 27188386]; methylmercury chloride [PMID 23179753, 27188386]; nickel atom.
APOA2 is affected by nifedipine [PMID 1928808]; obeticholic acid [PMID 27939613]; p-chloromercuribenzoic acid [PMID 27188386]; paracetamol [PMID 15120968, 29067470]; pentetic acid [PMID 12576517]; perflubutane [PMID 23567314]; perfluorodecanoic acid [PMID 23567314]; perfluorododecanoic acid [PMID 23567314]; perfluoroheptanoic acid [PMID 23567314]; perfluorohexanesulfonic acid [PMID 23567314]; perfluorohexanoic acid [PMID 23567314]; perfluorononanoic acid [PMID 23567314]; perfluorooctane-1-sulfonic acid [PMID 18692542, 23567314, 32588087]; perfluorooctanoic acid [PMID 23567314, 26879310, 37302725]; perfluoroundecanoic acid [PMID 23567314]; phenylmercury acetate [PMID 26272509, 27188386]; pirinixic acid [PMID 19710929]; sodium arsenite [PMID 29301061, 29361514, 37682722]; tetrachloromethane [PMID 11566570]; tris(2-butoxyethyl) phosphate [PMID 29024780]; troglitazone [PMID 25572481]; valproic acid [PMID 23179753, 26272509, 27188386, 28001369, 29501571].